RHNO1: innate immunity interactions
Curated in InnateDB. Organism: Homo sapiens.

- RHNO1 interacts with CEBPD (physical association; RHNO1 dna). chromatin immunoprecipitation array, keratinocyte, breast, PMID 21072181